Poly-beta-hydroxybutyrate (cpd12836) in ModelSEED biochemistry

formula C4H6O2R2, charge 0, mass 361.0

KEGG C06143

Formed in:
- (R)-3-Hydroxybutanoyl-CoA <=> Poly-beta-hydroxybutyrate (rxn06629, EC 2.3.1.-)
- 2 (R)-3-Hydroxybutanoyl-CoA + ((R)-3-Hydroxybutanoyl)(n-2) <=> 2 CoA + Poly-beta-hydroxybutyrate (rxn11920, EC 2.3.1.-)
- (R)-3-Hydroxybutanoyl-CoA <=> CoA + Poly-beta-hydroxybutyrate (rxn15455, EC 2.3.1.-)
Consumed in:
- H2O + Poly-beta-hydroxybutyrate <=> H+ + (R)-3-((R)-3-Hydroxybutanoyloxy)butanoate + ((R)-3-Hydroxybutanoyl)(n-2) (rxn06858, EC 3.1.1.75)
- H2O + Poly-beta-hydroxybutyrate <=> (R)-3-((R)-3-Hydroxybutanoyloxy)butanoate + Poly[(R)-3-hydroxybutanoate]x (rxn39483)